Curated chemical-gene interactions, Comparative Toxicogenomics Database
Organism: Macaca mulatta

Interactions in context:
- MAOA gene polymorphism affects the susceptibility to the compound (PMID 25351859)

Compound: Iron, Dietary (MeSH D019266)
